SBML model, repository ICB-DCM/solverstudy: vernoux1

Organism: Arabidopsis thaliana

Compartments: c_1 (size 1) GO:0005623

Species
- ARF: symbol A; initial 10; UniProt Q94JM3 ARF2
- Aux/IAA:ARF: symbol D_IA; initial 10; UniProt P49677 IAA1; UniProt Q94JM3 ARF2
- Aux/IAA:Aux/IAA: symbol D_II; initial 10; UniProt P49677 IAA1
- Aux/IAA: symbol I; initial 10; UniProt P49677 IAA1
- mRNA: symbol R; initial 1; CHEBI:33699
- auxin: symbol aux; initial 0.11; UniProt Q96247 AUX1

Reactions
1. reac_DIA (protein complex formation): Aux/IAA + ARF <=> Aux/IAA:ARF
   rate = k_IA * I * A - kprime_IA * D_IA
   GO:0006461
2. reac_DIAxA (dissociation): Aux/IAA:ARF => ARF
   modifier: auxin (raises the rate)
   rate = gamma_I * d_I * K_aux * aux / (K_aux * aux + 1) * D_IA
   GO:0043241
3. reac_DII (protein complex formation): Aux/IAA + Aux/IAA <=> Aux/IAA:Aux/IAA
   rate = k_II * I * I - kprime_II * D_II
   GO:0006461
4. reac_DIIxI (dissociation): Aux/IAA:Aux/IAA => Aux/IAA
   modifier: auxin (raises the rate)
   rate = gamma_I * d_I * K_aux * aux / (K_aux * aux + 1) * D_II
   GO:0043241
5. reac_degrA (degradation): ARF => (nothing)
   rate = d_A * A
   GO:0009056
6. reac_degrDIA (degradation): Aux/IAA:ARF => (nothing)
   rate = d_IA * D_IA
   GO:0009056
7. reac_degrDII (degradation): Aux/IAA:Aux/IAA => (nothing)
   rate = d_II * D_II
   GO:0009056
8. reac_degrI (degradation): Aux/IAA => (nothing)
   modifier: auxin (raises the rate)
   rate = gamma_I * d_I * K_aux * aux / (K_aux * aux + 1) * I
   GO:0009056
9. reac_degrR (degradation): mRNA => (nothing)
   rate = d_r * R
   GO:0009056
10. reac_prodA (production): (nothing) => ARF
   rate = pi_A
   GO:0009058
11. reac_prodI (production): (nothing) => Aux/IAA
   modifier: mRNA (raises the rate)
   rate = pi_I * R
   GO:0009058
12. reac_prodR (production): (nothing) => mRNA
   modifiers: Aux/IAA (lowers the rate), Aux/IAA:ARF (lowers the rate), ARF (raises the rate)
   rate = (1 + f_c / B_d * A * (1 + w_A * f_A * A / B_d)) / (1 + A / B_d * (1 + w_A * A / B_d) + w_I * A * I / (K_IA * B_d) + w_D * D_IA / B_d + k_Am)
   GO:0009299

Rules and equations
- aux_basal = 1 / (K_aux * (gamma_I - 1))
- kprime_II = K_II * k_II
- kprime_IA = K_IA * k_IA
- aux = {5 if time > 1000; otherwise 0}

Parameters
B_d = 100; K_IA = 10; K_II = 10; K_aux = 1; d_A = 0.003; d_I = 0.05; d_IA = 0.003; d_II = 0.003; d_r = 0.007; f_A = 10; f_c = 10; gamma_I = 10
k_Am = 10; k_IA = 1; k_II = 1; pi_A = 1; pi_I = 1; w_A = 10; w_D = 10; w_I = 10